# N2-acetyl-L-ornithine:2-oxoglutarate aminotransferase
KEGG reaction R02283

[Equation]
N-Acetylornithine + 2-Oxoglutarate <=> N-Acetyl-L-glutamate 5-semialdehyde + L-Glutamate

[Compounds]
* L-Glutamate (C00025, C5H9NO4)
* 2-Oxoglutarate (C00026, C5H6O5)
* N-Acetylornithine (C00437, C7H14N2O3)
* N-Acetyl-L-glutamate 5-semialdehyde (C01250, C7H11NO4)

[Substrate-product pairs]
* L-Glutamate / 2-Oxoglutarate (RC00006)
* N-Acetylornithine / N-Acetyl-L-glutamate 5-semialdehyde (RC00062)

[Pathways]
* Arginine biosynthesis (map00220)
* Metabolic pathways (map01100)
* Biosynthesis of secondary metabolites (map01110)
* 2-Oxocarboxylic acid metabolism (map01210)
* Biosynthesis of amino acids (map01230)

[Modules]
* Ornithine biosynthesis, glutamate => ornithine (M00028)
* Arginine biosynthesis, glutamate => acetylcitrulline => arginine (M00845)

[Enzymes]
* acetylornithine transaminase (EC 2.6.1.11)

[Orthologs]
* acetylornithine aminotransferase (argD, K00818): budding yeast ARG8; Arabidopsis WIN1
* acetylornithine/N-succinyldiaminopimelate aminotransferase (argD, K00821): E. coli argD

[Cross-references]
* RHEA: 18052
